Homocysteine metabolism in liver and kidney
The Nutrigenetics of Hyperhomocysteinemia. Patricia M. DiBello, et al. Mol Cell Proteomics. 2010 Mar;9(3):471-485. PMC2849704, F1

Homocysteine metabolism in liver and kidney. In classical homocystinuria, the initial enzyme of the transsulfuration pathway, CBS (Reaction 6), is deficient. MTHF, methylenetetrahydrofolate; THF, tetrahydrofolate; DHF, dihydrofolate; MeCbl, methylcobalamin; DMG, dimethylglycine; PLP, pyridoxal 5′-phosphate.

Text mining of the figure suggests these Homo sapiens genes: ADO, BHMT, CBS
